Glycan: (GalNAc)1 (Neu5Ac)1 (Ser/Thr)1
KEGG glycan G11099

## Properties
  Mass: 494.5 (Ser/Thr)
  Composition: (GalNAc)1 (Neu5Ac)1 (Ser/Thr)1

## Cross-references
  CCSD
  GlyTouCan: G05252XR
  JCGGDB: JCGG-STR028706
